# carbamoyl phosphate synthetase

Organism: Saccharomyces cerevisiae S288C

## Reactions catalysed
Hydrogen carbonate + Water + L-Glutamine + 2 Adenosine triphosphate => 2 Adenosine diphosphate + Phosphate + L-Glutamic acid + 2 Hydrogen Ion + Carbamoyl phosphate

## Subunits
Protein URA2 (URA2, UniProt P07259), 2 copies, EC 6.3.5.5; 2.1.3.2. This protein is a "fusion" protein encoding three enzymatic activities of the pyrimidine pathway (GATase, CPSase, and ATCase).
Protein URA2 (URA2, UniProt P07259), 2 copies, EC 6.3.5.5; 2.1.3.2. This protein is a "fusion" protein encoding three enzymatic activities of the pyrimidine pathway (GATase, CPSase, and ATCase).